Causal activity model. Organism: Homo sapiens.

1. receptor ligand activity, enabled by PECAM1 [direct assay: PMID 9551996]
   input: CD38 [PMID 9551996]
   occurs in: plasma membrane (part of endothelial cell) [PMID 17464107]
   part of: T cell activation [PMID 11259373]
   directly positively regulates (+) step 2 (CD38 signaling receptor activity) [direct assay: PMID 9551996]
2. signaling receptor activity, enabled by CD38 [direct assay: PMID 11259373]
   input: LCK [PMID 14523017]
   occurs in: plasma membrane (part of T cell) [PMID 8253715]
   part of: T cell activation [PMID 11689561]
   directly positively regulates (+) step 3 (LCK non-membrane spanning protein tyrosine kinase activity) [direct assay: PMID 11259373]
3. non-membrane spanning protein tyrosine kinase activity, enabled by LCK [direct assay: PMID 38614099]
   input: ZAP70 [PMID 38614099]
   occurs in: cytoplasm (part of T cell) [PMID 38614099]
   part of: T cell activation [PMID 38354704]
   directly positively regulates (+) step 4 (ZAP70 non-membrane spanning protein tyrosine kinase activity) [direct assay: PMID 38614099]
4. non-membrane spanning protein tyrosine kinase activity, enabled by ZAP70 [direct assay: PMID 9489702]
   input: LAT [PMID 9489702]
   occurs in: cytoplasm (part of T cell) [PMID 9489702]
   part of: T cell activation [PMID 38614099]
   directly positively regulates (+) step 5 (LAT signaling adaptor activity) [direct assay: PMID 9489702]
5. signaling adaptor activity, enabled by LAT [direct assay: PMID 9489702]
   occurs in: plasma membrane (part of T cell) [PMID 11368773]
   part of: positive regulation of MAPK cascade (part of T cell activation) [PMID 11368773]

Gene products: CD38, LAT, LCK, PECAM1, ZAP70

Model: CD31-CD38 activation of T cells (Human)